# Furalaxyl
KEGG compound C10941

[Properties]
  Formula: C17H19NO4
  Exact mass: 301.1314
  Mol weight: 301.34

[Classification]
  Pesticides > Pesticides > Fungicides > Amide fungicides

[Cross-references]
  CAS: 57646-30-7
  PubChem: 13124
  ChEBI: 5194
  NIKKAJI: J300.164D
